Olfr314 (MGI:MGI:3030148)
GO-CAM causal activity model. Organism: Mus musculus.

Annotated activities:
- Or2t44 acts causally upstream of or within sensory perception of smell [PMID 14611657]
- Or2t44 acts causally upstream of or within G protein-coupled receptor signaling pathway [PMID 14611657]
- Or2t44 has olfactory receptor activity [PMID 14611657]
Other statements:
- Or2t44 (located in membrane) [PMID 14611657]